ModelSEED biochemistry: EC 1.6.4

7 reactions.

NADP + 2 GSH <=> NADPH + H+ + Oxidized glutathione
  glutathione:NADP+ oxidoreductase, rxn00086; EC 1.6.4.2, 1.8.1.7; dG'0 2.8 +/- 1.5 kcal/mol (openTECR); KEGG R00115; MetaCyc GLUTATHIONE-REDUCT-NADPH-RXN; BiGG GLR1, GTHO, GTHOm, GTHOr, GTHRD; Rhea 11740, 11741, 11742, 11743; also called GSH reductase; GSSG reductase; Glutathione reductase; Glutathione reductase (NADPH)
NADP + 2 GSH <=> NADPH + H+ + Oxidized glutathione
  glutathione-disulfide reductase, rxn19841; EC 1.6.4.2, 1.8.1.7; dG'0 2.8 +/- 1.5 kcal/mol (openTECR); KEGG R00115; MetaCyc GLUTATHIONE-REDUCT-NADPH-RXN; BiGG GLR1, GTHO, GTHOm, GTHOr, GTHRD; Rhea 11740, 11741, 11742, 11743; also called GSH reductase; GSSG reductase; Glutathione reductase; Glutathione reductase (NADPH); obsolete duplicate of rxn00086, rxn19842, rxn32133
NADP + 2 GSH <=> NADPH + H+ + Oxidized glutathione
  glutathione-disulfide reductase, rxn19842; EC 1.6.4.2, 1.8.1.7; dG'0 2.8 +/- 1.5 kcal/mol (openTECR); KEGG R00115; MetaCyc GLUTATHIONE-REDUCT-NADPH-RXN; BiGG GLR1, GTHO, GTHOm, GTHOr, GTHRD; Rhea 11740, 11741, 11742, 11743; also called GSH reductase; GSSG reductase; Glutathione reductase; Glutathione reductase (NADPH); obsolete duplicate of rxn00086, rxn19841, rxn32133
NADPH + H+ + Oxidized glutathione <=> NADP + 2 GSH
  Glutathione reductase (NADPH), rxn32133; EC 1.6.4.2, 1.8.1.7; dG'0 -2.8 +/- 1.5 kcal/mol (openTECR); KEGG R00115; MetaCyc GLUTATHIONE-REDUCT-NADPH-RXN; BiGG GLR1, GTHO, GTHOm, GTHOr, GTHRD; Rhea 11740, 11741, 11742, 11743; also called GSH reductase; GSSG reductase; Glutathione reductase; NADPH-GSSG reductase; obsolete duplicate of rxn00086, rxn19841, rxn19842
NADPH + H+ + trdox <=> NADP + trdrd
  NADPH:oxidized-thioredoxin oxidoreductase, rxn05289; EC 1.6.4.5, 1.8.1.9; KEGG R02016; BiGG TRDR, TRDRm; also called Thioredoxin reductase (NADPH); thioredoxin reductase; thioredoxin reductase (NADPH); thioredoxinreductase-NADPH
NADPH + H+ + trdox <=> NADP + trdrd
  thioredoxin reductase (NADPH), rxn30441; EC 1.6.4.5, 1.8.1.9; KEGG R02016; BiGG TRDR, TRDRm; also called NADPH:oxidized-thioredoxin oxidoreductase; thioredoxin reductase; thioredoxinreductase-NADPH; obsolete duplicate of rxn05289, rxn32758
NADPH + H+ + trdox <=> NADP + trdrd
  Thioredoxin reductase (NADPH), rxn32758; EC 1.6.4.5, 1.8.1.9; KEGG R02016; BiGG TRDR, TRDRm; also called NADPH:oxidized-thioredoxin oxidoreductase; thioredoxin reductase; thioredoxinreductase-NADPH; obsolete duplicate of rxn05289, rxn30441